Regulon: PurR regulon
Species: Lactobacillus casei ATCC 334
Database: RegPrecise 3
Biological process: Purine metabolism
Effector: 5-phosphoribosyl 1-pyrophosphate
Regulator family: PurR
Regulator locus tag: LSEI_2587
Regulog: PurR - Lactobacillaceae
Regulator type: Transcription factor
Regulation mode: repressor
Size: 15 genes in 5 operons
Method: comparative genomics reconstruction; positions are relative to the first gene's start codon

Regulated operons:
- guaC. Site: AAACACGAACATT at -135 (score 5.6). Genes: guaC (LSEI_0911): GMP reductase (EC 1.7.1.7).
- purE-purK-purC-purS-purQ-purL-purF-purM-purN-purH-purD. Site: AAACACGAACGAT at -107 (score 5.3). Genes: purE (LSEI_1756): Phosphoribosylaminoimidazole carboxylase catalytic subunit (EC 4.1.1.21); purK (LSEI_1755): Phosphoribosylaminoimidazole carboxylase ATPase subunit (EC 4.1.1.21); purC (LSEI_1754): Phosphoribosylaminoimidazole-succinocarboxamide synthase (EC 6.3.2.6); purS (LSEI_1753): Phosphoribosylformylglycinamidine synthase, PurS subunit (EC 6.3.5.3); purQ (LSEI_1752): Phosphoribosylformylglycinamidine synthase, glutamine amidotransferase subunit (EC 6.3.5.3); purL (LSEI_1751): Phosphoribosylformylglycinamidine synthase, synthetase subunit (EC 6.3.5.3); purF (LSEI_1750): Amidophosphoribosyltransferase (EC 2.4.2.14); purM (LSEI_1749): Phosphoribosylformylglycinamidine cyclo-ligase (EC 6.3.3.1); purN (LSEI_1748): Phosphoribosylglycinamide formyltransferase (EC 2.1.2.2); purH (LSEI_1747): IMP cyclohydrolase (EC 3.5.4.10) / Phosphoribosylaminoimidazolecarboxamide formyltransferase (EC 2.1.2.3); purD (LSEI_1746): Phosphoribosylamine--glycine ligase (EC 6.3.4.13).
- pbuO. Site: AAACACGAACATT at -107 (score 5.6). Genes: pbuO (LSEI_0151): Guanine/hypoxanthine permease.
- guaB. Sites: AAAAACGAATGAT at -235 (score 4.5); AAAACCGAACATT at -194 (score 5.3). Genes: guaB (LSEI_0217): Inosine-5'-monophosphate dehydrogenase (EC 1.1.1.205).
- purR. Site: AAATGCGAACGTT at -126 (score 4.8). Genes: purR (LSEI_2587): Purine metabolism transcriptional regulator PurR, PurR family.
